Organisms with evidence: Homo sapiens, Helicobacter pylori 26695, Arabidopsis thaliana, Helicobacter bizzozeronii CIII-1
Source: MetaCyc
The source copy stores no step order; order and directions below are inferred from shared metabolites.

Steps:
1. UDP-α-D-galactose + an N-acetyl-β-D-glucosaminyl-R => a type 2 histo-blood group antigen precursor disaccharide + H+ + UDP (EC 2.4.1.38)
   enzyme: β-N-acetylglucosaminylglycopeptide β-1,4-galactosyltransferase [Homo sapiens], encoded by B4GALT2 (O60909), B4GALT3 (O60512), B4GALT1 (P15291); located in membrane, Golgi apparatus
   enzyme: β-N-acetylglucosaminylglycopeptide β-1,4-galactosyltransferase [Helicobacter pylori], encoded by HpgalT (O25500)
2. GDP-β-L-fucose + a type 2 histo-blood group antigen precursor disaccharide => a Lewis x epitope + H+ + GDP (EC 2.4.1.152)
   enzyme: type 2 precursor disaccharide 3-L-fucosyltransferase [Homo sapiens], encoded by FUT3 (P21217); located in membrane, Golgi apparatus
   enzyme: type 2 precursor disaccharide α-(1,3)-fucosyltransferase [Homo sapiens], encoded by FUT4 (P22083); located in membrane, Golgi apparatus
   enzyme: 4-galactosyl-N-acetylglucosaminide 3-α-L-fucosyltransferase [Homo sapiens], encoded by FUT9 (Q9Y231); located in membrane
   enzyme: type 2 precursor 3-L-fucosyltransferase [Homo sapiens], encoded by FUT6 (P51993); located in membrane, extracellular space, Golgi apparatus
   enzyme: α-(1,3)-fucosyltransferase [Helicobacter pylori], encoded by futA (O25366)
3. GDP-β-L-fucose + a Lewis x epitope => a Lewis y epitope + GDP + H+ (EC 2.4.1.344)
   enzyme: Lewis x antigen 2-α-L-fucosyltransferase [Helicobacter pylori], encoded by futC2 (O24919); located in cytosol
4. UDP-α-D-galactose + an N-acetyl-β-D-glucosaminyl-R => a type 1 histo-blood group antigen precursor disaccharide + UDP + H+ (EC 2.4.1.86)
   enzyme: UDP-galactose:β-N-acetyl-glucosamine β-1,3-galactosyltransferase [Homo sapiens], encoded by B3GALT1 (Q9Y5Z6); located in membrane, Golgi apparatus
   enzyme: globotetraosylceramide β-1,3-galactosyltransferase [Homo sapiens], encoded by B3GALT5 (Q9Y2C3)
   enzyme: N-acetyl-β-D-glucosaminide β-(1,3)-galactosyltransferase [Arabidopsis thaliana], encoded by GALT1 (At1g26810); located in Golgi lumen
5. GDP-β-L-fucose + a type 1 histo-blood group antigen precursor disaccharide => a Lewis a epitope + GDP + H+ (EC 2.4.1.65)
   enzyme: type 1 precursor disaccharide 4-L-fucosyltransferase [Homo sapiens], encoded by FUT3 (P21217); located in membrane, Golgi apparatus
   enzyme: type 1 precursor α-(1,4) fucosyltransferase, encoded by futA (Q6ST35)
6. GDP-β-L-fucose + a Lewis a epitope => a Lewis b epitope + GDP + H+ (EC 2.4.1.69)
   enzyme: Lewis a antigen 2-α-L-fucosyltransferase [Helicobacter pylori], encoded by futC2 (O24919); located in cytosol
7. CMP-N-acetyl-β-neuraminate + a type 2 histo-blood group antigen precursor disaccharide => an N-acetyl-α-neuraminyl-(2→3)-β-D-galactosyl-(1→4)-N-acetyl-β-D-glucosaminyl-R + CMP + H+ (EC 2.4.3.6)
   enzyme: type 2 precursor disaccharide alpha-2,3-sialyltransferase [Homo sapiens], encoded by ST3GAL3 (Q11203), ST3GAL4 (Q11206); located in membrane, Golgi apparatus
   enzyme: type 2 precursor disaccharide alpha-2,3-sialyltransferase [Helicobacter bizzozeronii CIII-1], encoded by ST2 (F8KR68)
   follows step 1
8. GDP-β-L-fucose + an N-acetyl-α-neuraminyl-(2→3)-β-D-galactosyl-(1→4)-N-acetyl-β-D-glucosaminyl-R => a sialyl-Lewis x epitope + H+ + GDP (EC 2.4.1.152)
   enzyme: α(2,3)sialyl-N-acetyllactosamine α-3-fucosyltransferase [Homo sapiens], encoded by FUT7 (Q11130); located in membrane, Golgi apparatus
   enzyme: α(2,3)sialyl-N-acetyllactosamine α-(1,3)-fucosyltransferase [Homo sapiens], encoded by FUT5 (Q11128); located in membrane, Golgi apparatus
   enzyme: α(2,3)sialyl-N-acetyllactosamine α-3-fucosyltransferase [Homo sapiens], encoded by FUT6 (P51993); located in membrane, extracellular space, Golgi apparatus
9. GDP-β-L-fucose + a type 1 histo-blood group antigen precursor disaccharide => an H type 1 histo-blood group antigen + GDP + H+ (EC 2.4.1.69)
   enzyme: Lea antigen α-2-fucosyltransferase [Homo sapiens], encoded by FUT2 (Q10981); located in Golgi apparatus, Golgi membrane
   enzyme: type 1 precursor disaccharide 2-α-L-fucosyltransferase [Helicobacter pylori], encoded by futC2 (O24919); located in cytosol
   follows step 4

Genes (19): B4GALT2, HpgalT, B4GALT3, B4GALT1, FUT3, FUT4, FUT9, FUT6, futA, futC2, B3GALT1, B3GALT5, GALT1, ST3GAL3, ST3GAL4, ST2, FUT7, FUT5, FUT2

This is the pathway biosynthesis of Lewis epitopes (H. pylori)

Identifier: PWY-7833
Pathway class: Protein Glycosylation
Expected taxonomic range: Pseudomonadota
